Relations of Homo sapiens LINC01525 in Comparative Toxicogenomics Database, through Pathway Commons

LINC01525 is affected by aflatoxin B1 [PMID 30157460].